Heme O biosynthesis in Xylella fastidiosa (strain 9a5c)

Class: Porphyrin-containing compound metabolism

Sub-pathway: heme O from protoheme
Step 1 of 1: Protoheme IX farnesyltransferase, gene cyoE (XF_1360), UniProt Q9PDL9, EC 2.5.1.141
  heme b + (2E,6E)-farnesyl diphosphate + H2O = Fe(II)-heme o + diphosphate [RHEA:28070]
  Location: Cell inner membrane; Multi-pass membrane protein
  Evidence for the pathway: by sequence model
